MNXR202209: reaction in the MetaNetX namespace

Reaction: 9-hydroxy-octadecanoate + 1,2,3-tri-(9Z)-hexadecenoylglycerol = 9-(9Z-hexadecenoyloxy)-octadecanoate + 2,3-di-(9Z)-hexadecenoyl-sn-glycerol
Mass and charge balanced.
Compounds:
- 9-hydroxy-octadecanoate (MNXM104659; chebi:136286), C18H35O3, charge -1, SMILES CCCCCCCCCC(O)CCCCCCCC(=O)[O-]
- 1,2,3-tri-(9Z)-hexadecenoylglycerol (MNXM84424; chebi:75841), C51H92O6, charge 0, SMILES CCCCCC/C=C\CCCCCCCC(=O)OCC(COC(=O)CCCCCCC/C=C\CCCCCC)OC(=O)CCCCCCC/C=C\CCCCCC
- 9-(9Z-hexadecenoyloxy)-octadecanoate (MNXM163229; chebi:136309), C34H63O4, charge -1, SMILES CCCCCC/C=C\CCCCCCCC(=O)OC(CCCCCCCCC)CCCCCCCC(=O)[O-]
- 2,3-di-(9Z)-hexadecenoyl-sn-glycerol (MNXM49411; chebi:75853), C35H64O5, charge 0, SMILES CCCCCC/C=C\CCCCCCCC(=O)OC[C@@H](CO)OC(=O)CCCCCCC/C=C\CCCCCC

The same reaction in each source database:
- Rhea 75027: 1,2,3-tri-(9Z)-hexadecenoylglycerol + 9-hydroxy-octadecanoate = 2,3-di-(9Z)-hexadecenoyl-sn-glycerol + 9-(9Z-hexadecenoyloxy)-octadecanoate
